MNXR182547: TRANS-RXNBWI-115572.ce.maizeexp.ITP_ITP

Reaction: PMF (MNXM01) [side 1] + ITP (MNXM1103428) [side 1] = PMF (MNXM01) [side 2] + ITP (MNXM1103428) [side 2]
Mass and charge balanced. Transport between compartments.
Compounds:
- PMF (MNXM01; mnx:PMF), H, charge 1, SMILES [H+]
- ITP (MNXM1103428; chebi:61402), C10H11N4O14P3, charge -4, SMILES O=C1NC=NC2=C1N=CN2[C@@H]1O[C@H](COP(=O)([O-])OP(=O)([O-])OP(=O)([O-])[O-])[C@@H](O)[C@H]1O

The same reaction in each source database:
- ModelSEED rxn38755 (TRANS-RXNBWI-115572.ce.maizeexp.ITP_ITP): H+ [outside] + ITP [outside] = H+ [inside] + ITP [inside]
